One subsystem of iAF987, a genome-scale metabolic model of Geobacter metallireducens GS-15: 27 reactions and 63 genes.

1. Benzyl alcohol dehydrogenase, EC 1.1.1.90, 1.1.1.21, 1.1.1.1
   Benzyl alcohol + NAD+ <-> Benzaldehyde + H+ + NADH  (cytosol)
   Genes: Gmet_2235

2. Benzaldehyde dehydrogenase, EC 1.2.1.29, 1.2.1.28
   Benzaldehyde + H2O + NAD+ <-> Benzoate + 2 H+ + NADH  (cytosol)
   Genes: pcmO [Gmet_2131]

3. Benzoate CoA ligase, EC 6.2.1.25
   ATP + Benzoate + CoA + 4 H+ -> AMP + Benzoyl-CoA + Diphosphate  (cytosol)
   Genes: bamY [Gmet_2143]

4. BenzoylCoA reductase (Ech associated, periplasm) 6 protons
   Benzoyl-CoA [cytosol] + Ferredoxin (reduced form 4:2) [cytosol] + 6 H+ [periplasm] <-> Cyclohexa-1,5-dienecarbonyl-CoA [cytosol] + Ferredoxin (oxidized form 4:2) [cytosol] + 4 H+ [cytosol]
   Genes: ((bamH [Gmet_2080] and bamG [Gmet_2081] and bamF [Gmet_2083] and bamE [Gmet_2084] and bamD [Gmet_2085] and bamC-1 [Gmet_2086] and bamB-1 [Gmet_2087]) and (ehrS-1 [Gmet_2596] and ehrL-1 [Gmet_2597] and ehrD-1 [Gmet_2598] and ehrC-1 [Gmet_2599] and ehrB-1 [Gmet_2600] and ehrA-1 [Gmet_2601])) or ((bamH [Gmet_2080] and bamG [Gmet_2081] and bamF [Gmet_2083] and bamE [Gmet_2084] and bamD [Gmet_2085] and bamC-1 [Gmet_2086] and bamB-1 [Gmet_2087]) and (ehrS-2 [Gmet_0369] and ehrL-2 [Gmet_0371] and ehrD-2 [Gmet_0372] and ehrC-2 [Gmet_0373] and ehrB-2 [Gmet_0374] and ehrA-2 [Gmet_0375])) or ((bamB-2 [Gmet_1802] and bamC-2 [Gmet_1803] and bamH [Gmet_2080] and bamG [Gmet_2081] and bamF [Gmet_2083] and bamE [Gmet_2084] and bamD [Gmet_2085]) and (ehrS-1 [Gmet_2596] and ehrL-1 [Gmet_2597] and ehrD-1 [Gmet_2598] and ehrC-1 [Gmet_2599] and ehrB-1 [Gmet_2600] and ehrA-1 [Gmet_2601])) or ((bamB-2 [Gmet_1802] and bamC-2 [Gmet_1803] and bamH [Gmet_2080] and bamG [Gmet_2081] and bamF [Gmet_2083] and bamE [Gmet_2084] and bamD [Gmet_2085]) and (ehrS-2 [Gmet_0369] and ehrL-2 [Gmet_0371] and ehrD-2 [Gmet_0372] and ehrC-2 [Gmet_0373] and ehrB-2 [Gmet_0374] and ehrA-2 [Gmet_0375]))

5. Cyclohexa-1,5-dienecarbonyl-CoA hydro-lyase, EC 4.2.1.100
   Cyclohexa-1,5-dienecarbonyl-CoA + H2O <-> 6-Hydroxycyclohex-1-ene-1-carboxyl-CoA  (cytosol)
   Genes: bamR [Gmet_2150]

6. 6-hydroxycyclohex-1-ene-1-carbonyl CoA dehydrogenase, EC 1.1.1.368
   6-Hydroxycyclohex-1-ene-1-carboxyl-CoA + NAD+ <-> 6-oxocyclohex-1-ene-1-carboxyl-CoA + 5 H+ + NADH  (cytosol)
   Genes: bamQ [Gmet_2151]

7. 6-oxo-cyclohex-1-ene-carbonyl-CoA hydrolase, EC 3.7.1.21
   6-oxocyclohex-1-ene-1-carboxyl-CoA + 2 H2O + 4 H+ <-> 3-Hydroxypimelyl-CoA  (cytosol)
   Genes: bamA [Gmet_2088]

8. 3-hydroxypimeloyl-CoA dehydrogenase, EC 1.1.1.259, 1.1.1.35
   3-Hydroxypimelyl-CoA + NAD+ <-> 3-Oxopimeloyl-CoA + H+ + NADH  (cytosol)
   Genes: Gmet_2203 or Gmet_1717 or Gmet_2269 or Gmet_2072

9. Oxopimelylcoa:glutarylcoa acyltransferase, EC 2.3.1.16
   3-Oxopimeloyl-CoA + CoA <-> Acetyl-CoA + Glutaryl-CoA mitochondria + 5 H+  (cytosol)
   Genes: Gmet_2058

10. Glutaryl-CoA dehydrogenase (citosol), EC 1.3.8.6, 1.3.99.7
   FAD + Glutaryl-CoA mitochondria + H+ -> Crotonoyl-CoA + CO2 + FADH2  (cytosol)
   Genes: bamM [Gmet_2075]

11. Benzoylsuccinyl-CoA thiolase
   CoA + 4 H+ + O-Succinylbenzoyl-CoA <-> Benzoyl-CoA + Succinyl-CoA  (cytosol)
   Genes: bbsA [Gmet_1528] and bbsB [Gmet_1529]

12. Succinyl:benzoate CoA transferase
   Benzoate + 4 H+ + Succinyl-CoA <-> Benzoyl-CoA + Succinate  (cytosol)
   Genes: Gmet_2142

13. Benzylsuccinate CoA-transferase, EC 2.8.3.15
   Benzylsuccinate + Succinyl-CoA <-> Benzylsuccinyl-CoA + Succinate  (cytosol)
   Genes: bbsE [Gmet_1521] and bbsF [Gmet_1522]

14. Benzylsuccinyl-CoA dehydrogenase
   Benzylsuccinyl-CoA + FAD <-> FADH2 + E-Phenylitaconyl-CoA  (cytosol)
   Genes: bbsG [Gmet_1523]

15. Phenylitaconyl-CoA hydratase, EC 4.2.1.-
   H2O + E-Phenylitaconyl-CoA <-> (Hydroxymethylphenyl)succinyl-CoA  (cytosol)
   Genes: bbsH [Gmet_1524]

16. 2-[hydroxy(phenyl)methyl]-succinyl-CoA dehydrogenase
   (Hydroxymethylphenyl)succinyl-CoA + NAD+ <-> H+ + NADH + O-Succinylbenzoyl-CoA  (cytosol)
   Genes: bbsC [Gmet_1530] and bbsD [Gmet_1531]

17. Succinyl:4-hydroxybenzoate CoA transferase
   4-Hydroxybenzoate + Succinyl-CoA <-> 4 hydroxybenoyl CoA + Succinate  (cytosol)
   Genes: Gmet_2142

18. 4-hydroxybenzoylCoA reducatse
   4 hydroxybenoyl CoA + Ferredoxin (reduced form 4:2) + 6 H+ -> Benzoyl-CoA + Ferredoxin (oxidized form 4:2) + H2O  (cytosol)
   Genes: pcmR [Gmet_2134] and pcmS [Gmet_2135] and pcmT [Gmet_2136]

19. Benzylsuccinate synthase, EC 4.1.99.11
   Fumarate + Toluene <-> Benzylsuccinate  (cytosol)
   Genes: bssB [Gmet_1538] and bssA [Gmet_1539] and bssC [Gmet_1540] and bssD [Gmet_1541]

20. P-cresol transport vis diffusion (extra-organism to periplasm)
   P-Cresol [periplasm] <-> P-Cresol [extracellular space]
   Genes: pcmK [Gmet_2127]

21. P-cresol methylhydroxylase (membrane bound, enzyme)
   P-Cresol + H2O + 2 Periplasmic cytochromes c type oxidized -> 4-Hydroxy-benzyl alcohol + 2 H+ + 2 Periplasmic cytochromes c type - reduced  (periplasm)
   Genes: pcmC [Gmet_2119] and pcmD [Gmet_2120] and pcmE [Gmet_2121] and pcmF [Gmet_2122] and pcmG [Gmet_2123] and pcmI [Gmet_2125] and pcmJ [Gmet_2126]

22. P-cresol methylhydroxylase / 4-hydroxybenzyl alcohol dehydrogenase(membrane bound, enzyme)
   4-Hydroxy-benzyl alcohol [periplasm] + Menaquinone 8 [cytosol] -> 4-Hydroxybenzaldehyde [periplasm] + Menaquinol 8 [cytosol]
   Genes: pcmC [Gmet_2119] and pcmD [Gmet_2120] and pcmE [Gmet_2121] and pcmF [Gmet_2122] and pcmG [Gmet_2123] and pcmI [Gmet_2125] and pcmJ [Gmet_2126]

23. 4-hydroxybenzaldehyde dehydrogenase, EC 1.2.1.64, 1.2.1.28
   4-Hydroxybenzaldehyde + H2O + NAD+ <-> 4-Hydroxybenzoate + 2 H+ + NADH  (cytosol)
   Genes: pcmO [Gmet_2131]

24. 4-hydroxybenzoate--coenzyme A ligase, EC 6.2.1.27
   4-Hydroxybenzoate + ATP + CoA -> 4 hydroxybenoyl CoA + AMP + Diphosphate  (cytosol)
   Genes: bamY [Gmet_2143]

25. Phenylphosphate carboxylase, EC 6.4.1.-
   CO2 + H2O + Phenylphosphate <-> 4-Hydroxybenzoate + H+ + Phosphate  (cytosol)
   Genes: Gmet_2102

26. Phenol transport via diffusion (extra-organism to periplasm)
   Phenol [periplasm] <-> Phenol [extracellular space]
   Genes: Gmet_2107 or (Gmet_1832 or Gmet_2727)

27. Phenylphosphate synthase, EC 2.7.9.-
   ATP + H2O + Phenol <-> AMP + 2 H+ + Phosphate + Phenylphosphate  (cytosol)
   Genes: Gmet_2100 and Gmet_2101

Genes: Gmet_2203, Gmet_1717, Gmet_2269, Gmet_2072, pcmR, pcmS, pcmT, bamY, bamH, bamG, bamF, bamE, bamD, bamC-1, bamB-1, ehrS-1, ehrL-1, ehrD-1, ehrC-1, ehrB-1, ehrA-1, ehrS-2, ehrL-2, ehrD-2, ehrC-2, ehrB-2, ehrA-2, bamB-2, bamC-2, pcmO, bbsA, bbsB, Gmet_2235, bbsG, bbsE, bbsF, bssB, bssA, bssC, bssD, bamR, pcmK, bamM, bbsC, bbsD, bamQ, bamA, Gmet_2058, pcmC, pcmD, pcmE, pcmF, pcmG, pcmI, pcmJ, Gmet_2107, Gmet_1832, Gmet_2727, Gmet_2102, Gmet_2100, Gmet_2101, bbsH, Gmet_2142

Subsystem: Aromatic Compound degradation